MNXR154914: Beta Alaninamide transport via diffusion extracellular to periplasm

Reaction: beta-alaninamide [side 1] = beta-alaninamide [side 2]
Mass and charge balanced. Transport between compartments.

The same reaction in each source database:
- BiGG BLAMDtex (Beta Alaninamide transport via diffusion extracellular to periplasm): Beta Alaninamide [periplasm] = Beta Alaninamide [extracellular]
- BiGG EX_balamd_e (Beta Alaninamide exchange): Beta Alaninamide [model boundary] = Beta Alaninamide [extracellular]
